Atox1 (MGI:MGI:1333855)
Organism: Mus musculus
Type: Gene Ontology causal activity model

Annotated activities:
- Atox1 acts causally upstream of or within intracellular copper ion homeostasis [mutant phenotype: PMID 11391006]
- Atox1 acts causally upstream of or within copper ion transport [mutant phenotype: PMID 11391006]